# Meningioma
Organism: Homo sapiens
Source: DisGeNet, disease

Members (16):
- AKT1, ALAD, BAP1, CST3, CSTB, CTSL, HES1, KLF4, MLLT10, NF2, PGR, PTEN, SMARCE1, SMO, TRAF7, WRN